One subsystem of Published model mus_musculus, a genome-scale metabolic model of an organism that the file does not name: 1 reaction.
The model file names no subsystems; reactions are grouped by the subsystem or pathway that their identifiers have in BiGG, VMH, KEGG or MetaCyc, so a group may be only a fragment of its pathway.

1. Undecaprenyl-diphospho-N-acetylmuramoyl-(N-acetylglucosamine)-
   ATP + NH3 + Undecaprenyl-diphospho-N-acetylmuramoyl-(N-acetylglucosamine)-L-alanyl-gamma-D-glutamyl-L-lysyl-D-alanyl-D-alanine → ADP + Undecaprenyl-diphospho-N-acetylmuramoyl-(N-acetylglucosamine)-L-alanyl-D-isoglutaminyl-L-lysyl-D-alanyl-D-alanine  (cytosol)

Subsystem: Peptidoglycan biosynthesis